Reaction: acetyl-CoA + N(6)-hydroxy-L-lysine = N(6)-acetyl-N(6)-hydroxy-L-lysine + CoA
Mass and charge balanced.
Compounds:
- acetyl-CoA (MNXM1104266; chebi:57288), C23H34N7O17P3S, charge -4, SMILES CC(=O)SCCNC(=O)CCNC(=O)[C@H](O)C(C)(C)COP(=O)([O-])OP(=O)([O-])OC[C@H]1O[C@@H](N2C=NC3=C2N=CN=C3N)[C@H](O)[C@@H]1OP(=O)([O-])[O-]
- N(6)-hydroxy-L-lysine (MNXM2258; chebi:57820), C6H14N2O3, charge 0, SMILES [NH3+][C@@H](CCCCNO)C(=O)[O-]
- N(6)-acetyl-N(6)-hydroxy-L-lysine (MNXM2135; chebi:58122), C8H16N2O4, charge 0, SMILES CC(=O)N(O)CCCC[C@H]([NH3+])C(=O)[O-]
- CoA (MNXM727276; chebi:57287), C21H32N7O16P3S, charge -4, SMILES CC(C)(COP(=O)([O-])OP(=O)([O-])OC[C@H]1O[C@@H](N2C=NC3=C2N=CN=C3N)[C@H](O)[C@@H]1OP(=O)([O-])[O-])[C@@H](O)C(=O)NCCC(=O)NCCS

The same reaction in each source database:
- KEGG: Acetyl-CoA + N6-Hydroxy-L-lysine <=> CoA + N6-Acetyl-N6-hydroxy-L-lysine
- MetaCyc: N6-hydroxy-L-lysine + acetyl-CoA => N6-acetyl-N6-hydroxy-L-lysine + coenzyme A
- Rhea: N(6)-hydroxy-L-lysine + acetyl-CoA = N(6)-acetyl-N(6)-hydroxy-L-lysine + CoA
- ModelSEED: Acetyl-CoA + N6-Hydroxy-L-lysine = CoA + N6-Acetyl-N6-hydroxylysine

Names: acetyl-CoA:N6-hydroxy-L-lysine 6-acetyltransferase; Acetyl-CoA:N6-hydroxy-L-lysine 6-acetyltransferase; N6-hydroxylysine O-acetyltransferase; N6-hydroxylysine acetylase; N6-hydroxylysine:acetyl CoA N6-transacetylase; R03168; acetyl-CoA:6-N-hydroxy-L-lysine 6-acetyltransferase; N(6)-hydroxylysine O-acetyltransferase
EC numbers: 2.3.1.102 (N(6)-hydroxylysine O-acetyltransferase)
Source identifiers: KEGG R03168, MetaCyc N6-HYDROXYLYSINE-O-ACETYLTRANSFERASE-RXN, Rhea 22388, ModelSEED rxn02266
MetaNetX MNXR107997
